Autographiviridae terminase small subunit
KEGG ortholog K26952
Symbol: gp18

[Pathways]
* Virion - Bacteriophages T4 and T7 (map03259)

[Functional classification]
* KEGG Orthology (KO) > Brite Hierarchies > Viral protein families > Viral proteins
* Viral proteins > dsDNA viruses (phages) > Escherichia phage

[References]
* Dunn JJ and Studier FW. Complete nucleotide sequence of bacteriophage T7 DNA and the locations of T7 genetic elements. J Mol Biol 166:477-535 (1983) PMID:6864790
* White JH and Richardson CC. Processing of concatemers of bacteriophage T7 DNA in vitro. J Biol Chem 262:8851-60 (1987) PMID:3298244
